pathway: Other

ModelSEED model template for fungi. Each reaction is followed by the functional roles that bring it into a model.

H2O + GTP => Formate + H+ + 7,8-Dihydroneopterin 3'-triphosphate (rxn00299; conditional)
  requires: GTP cyclohydrolase I (EC 3.5.4.16) type 1 OR GTP cyclohydrolase I (EC 3.5.4.16) type 2
H2O [inside] + ATP [inside] + Zn2+ [outside] => ADP [inside] + Phosphate [inside] + Zn2+ [inside] + H+ [inside] (rxn05150; conditional)
  requires: Zinc ABC transporter, inner membrane permease protein ZnuB AND Zinc ABC transporter, periplasmic-binding protein ZnuA AND Zinc ABC transporter, ATP-binding protein ZnuC
H+ [outside] + Riboflavin [outside] <=> H+ [inside] + Riboflavin [inside] (rxn05645; conditional)
  requires: Substrate-specific component RibU of riboflavin ECF transporter